A model for the role of eEF-2K in the induction of autophagy during amino acid starvation and ER stress
A critical role of eEF-2K in mediating autophagy in response to multiple cellular stresses. Bénédicte F. Py, et al. Autophagy. ;5(3):393-396. PMC2756538, F3

A model for the role of eEF-2K in the induction of autophagy during amino acid starvation and ER stress. The phosphorylation of eIF2α activates eEF-2K, as evidenced by the phosphorylation of eEF-2 in cells treated with the PP1/GADD34 inhibitor sal. During amino acid starvation, the activation of eEF-2K is dependent on the phosphorylation of eIF2α. During ER stress, in addition to the PERK/eIF2α pathway eEF-2K is activated by at least another signaling pathway dependent on Ca2+.

Text mining of the figure suggests these Homo sapiens genes: EIF2A, EEF2K, EEF2
